EC 4.3.1.23: tyrosine ammonia-lyase (BRENDA)
Reaction: L-tyrosine = trans-p-hydroxycinnamate + NH3
Class: Lyases > Carbon-nitrogen lyases > Ammonia-lyases
Synonyms: rsTAL, TAL, tyrosine ammonia lyase, tyrosine ammonia-lyase
BRENDA pathways: phenylpropanoid biosynthesis; suberin monomers biosynthesis
KEGG pathways: Biosynthesis of secondary metabolites; Phenylalanine metabolism; Phenylpropanoid biosynthesis; Tyrosine metabolism
MetaCyc pathways: avenanthramide biosynthesis; benzoate biosynthesis II (CoA-independent, non-beta-oxidative); cinnamoyl-CoA biosynthesis; coumarins biosynthesis (engineered); ephedrine biosynthesis; naringenin biosynthesis (engineered); phenylpropanoid biosynthesis, initial reactions; rosmarinic acid biosynthesis I; suberin monomers biosynthesis

Protein in Rhodotorula glutinis: TAL (U5TV35) (cf. EC 4.2.1.24) [Zhou 2016]; studied in [Liang 2017]
Natural substrates and products in Rhodotorula glutinis: L-tyrosine -> trans-p-hydroxycinnamate + NH3 [Zhou 2016]
Substrates and products in Rhodotorula glutinis: L-tyrosine -> trans-p-hydroxycinnamate + NH3 [Liang 2017]
KM in Rhodotorula glutinis: 0.3 mM for L-tyrosine (mutant enzyme A11T/S106C/N170D/M227T/E518V, pH 8.5, 40°C) [Zhou 2016]; 0.38 mM for L-tyrosine (mutant enzyme S9N/A125V, pH 8.5, 40°C) [Zhou 2016]; 0.38 mM for L-tyrosine (wild-type enzyme, pH 8.5, 40°C) [Zhou 2016]; 0.39 mM for L-tyrosine (mutant enzyme A11T/S106C/N170D/M227T/D542G, pH 8.5, 40°C) [Zhou 2016]
kcat in Rhodotorula glutinis: 107 s-1 for L-tyrosine (mutant enzyme A11T/S106C/N170D/M227T/E518V, pH 8.5, 40°C) [Zhou 2016]; 114 s-1 for L-tyrosine (wild-type enzyme, pH 8.5, 40°C) [Zhou 2016]; 115 s-1 for L-tyrosine (mutant enzyme S9N/A125V, pH 8.5, 40°C) [Zhou 2016]; 139 s-1 for L-tyrosine (mutant enzyme A11T/S106C/N170D/M227T/D542G, pH 8.5, 40°C) [Zhou 2016]
kcat/KM in Rhodotorula glutinis: 298 mM-1 s-1 for L-tyrosine (wild-type enzyme, pH 8.5, 40°C) [Zhou 2016]; 303 mM-1 s-1 for L-tyrosine (mutant enzyme S9N/A125V, pH 8.5, 40°C) [Zhou 2016]; 355 mM-1 s-1 for L-tyrosine (mutant enzyme A11T/S106C/N170D/M227T/E518V, pH 8.5, 40°C) [Zhou 2016]; 361 mM-1 s-1 for L-tyrosine (mutant enzyme A11T/S106C/N170D/M227T/D542G, pH 8.5, 40°C) [Zhou 2016]
Variants in Rhodotorula glutinis: A11T/S106C/N170D/M227T/D542G (trans-p-hydroxycinnamate production of the mutant enzyme is 41.2% higher than that observed from wild-type strain) [Zhou 2016]; A11T/S106C/N170D/M227T/E518V (trans-p-hydroxycinnamate production of the mutant enzyme is 38% higher than that observed from wild-type strain) [Zhou 2016]; S9N/A125V (trans-p-hydroxycinnamate production of the mutant enzyme is 37.1% higher than that observed from wild-type strain) [Zhou 2016]
Subunits in Rhodotorula glutinis: x * 75000, SDS-PAGE [Zhou 2016]
Molecular weight in Rhodotorula glutinis: 75000 Da (SDS-PAGE) [Zhou 2016]
pH optimum in Rhodotorula glutinis: 8.5 (assay at) [Zhou 2016]; 5 (recombinant enzyme) [Liang 2017]
Temperature optimum in Rhodotorula glutinis: 40 °C (assay at) [Zhou 2016]; 40 °C (recombinant enzyme) [Liang 2017]
Cloning in Rhodotorula glutinis: wild-type enzyme and mutant enzymes are expressed with 6His fusion tags in Escherichia coli [Zhou 2016]; expression in Escherichia coli BL21 and pET-32 a system [Liang 2017]
Names used in Rhodotorula glutinis: TAL [Zhou 2016, Liang 2017]

Protein in Cereibacter sphaeroides: studied in [Bartsch 2009, Nishiyama 2010, Fujiwara 2016]; hutH (Q3IWB0) [Pinto 2015, Noda 2015, Tantong 2018]
Substrates and products in Cereibacter sphaeroides: L-phenylalanine -> (E)-cinnamate + NH3 [Bartsch 2009]; L-tyrosine -> trans-p-hydroxycinnamate + NH3 [Bartsch 2009, Noda 2015, Fujiwara 2016, Tantong 2018]; L-tyrosinol -> ? [Bartsch 2009]; L-tyrosine -> trans-p-hydroxycinnamate + NH3 (two models of the enzyme are used to explore its potential energy surface in great detail: a 172 atoms DFT cluster model and a 5216 atoms QM/MM model) [Pinto 2015]
KM in Cereibacter sphaeroides: 0.1 mM for L-tyrosine [Bartsch 2009]; 2.7 mM for L-phenylalanine [Bartsch 2009]
kcat in Cereibacter sphaeroides: 0.12 s-1 for L-tyrosinol [Bartsch 2009]; 0.6 s-1 for L-phenylalanine [Bartsch 2009]; 0.9 s-1 for L-tyrosine [Bartsch 2009]
kcat/KM in Cereibacter sphaeroides: 0.226 mM-1 s-1 for L-phenylalanine [Bartsch 2009]; 10 mM-1 s-1 for L-tyrosine [Bartsch 2009]
Temperature optimum in Cereibacter sphaeroides: 30 °C [Noda 2015]
Cloning in Cereibacter sphaeroides: overexpression in Arabidopsis thaliana [Nishiyama 2010]; expression in Streptomyces lividans [Noda 2015]; expression in Streptomyces mobaraense [Fujiwara 2016]; Synechocystis PCC 6803 expressing tyrosine ammonia-lyase from Rhodobacter sphaeroides under Ptrc1O promoter produce p-coumaric acid at a rate three times higher than that under Ptrc1Ocore promoter [Tantong 2018]
Application in Cereibacter sphaeroides: synthesis (for 4-vinylphenol production directly from cellulose, L-tyrosine ammonia lyase derived from Rhodobacter sphaeroides and phenolic acid decarboxylase from Streptomyces sviceus are introduced into endoglucanase-secreting Streptomyces lividans, and the 4-vinylphenol biosynthetic pathway is constructed therein. The created transformants successfully produce 4-vinylphenol directly from cellulose) [Noda 2015]; synthesis (by expressing Rhodobacter sphaeroides tyrosine ammonia lyase, in Streptomyces mobaraense, which permits the synthesis of p-coumaric acid from glucose, a strain is obtained that produces high amounts of 4-vinylphenol) [Fujiwara 2016]; synthesis (biotransformation of tyrosine to p-coumaric acid reaching a maximum 2.4fold increase when 0.5 mM tyrosine is supplemented to the growth medium with Synechocystis PCC 6803 expressing tyrosine ammonia-lyase from Rhodobacter sphaeroides under Ptrc1O promoter) [Tantong 2018]
Names used in Cereibacter sphaeroides: rsTAL [Bartsch 2009]; tyrosine ammonia lyase [Bartsch 2009, Fujiwara 2016]; tyrosine ammonia-lyase [Nishiyama 2010]; TAL [Pinto 2015]

Protein in Rhodobacter capsulatus: studied in [Kyndt 2002]
Natural substrates and products in Rhodobacter capsulatus: L-phenylalanine <=> (E)-cinnamate + NH3 [Kyndt 2002]
Substrates and products in Rhodobacter capsulatus: L-phenylalanine -> (E)-cinnamate + NH3 [Kyndt 2002]; L-tyrosine -> p-hydroxycinnamic acid + NH3 [Kyndt 2002]
KM in Rhodobacter capsulatus: 0.016 mM for L-tyrosine (35°C, pH 8.5) [Kyndt 2002]; 1.28 mM for L-phenylalanine (35°C, pH 9.4) [Kyndt 2002]
kcat in Rhodobacter capsulatus: 15.1 s-1 for L-phenylalanine (35°C, pH 9.4) [Kyndt 2002]; 27.7 s-1 for L-tyrosine (35°C, pH 8.5) [Kyndt 2002]
pH optimum in Rhodobacter capsulatus: 8.5 (deaminantion of L-tyrosine) [Kyndt 2002]; 9.4 (deaminantion of L-phenylalanine) [Kyndt 2002]
pH range in Rhodobacter capsulatus: 6-10.5 (deamination of L-tyrosine, approx. 14% of maximal activity at pH 6.0, approx. 20% of maximal activity at pH 10.5, deaminantion of L-phenylalanine, approx. 1% of maximal activity at pH 6.0, approx. 75% of maximal activity at pH 10.5) [Kyndt 2002]
Cloning in Rhodobacter capsulatus: expression in Escherichia coli [Kyndt 2002]
Purification in Rhodobacter capsulatus: recombiannt TAL [Kyndt 2002]
Names used in Rhodobacter capsulatus: TAL [Kyndt 2002]; tyrosine ammonia lyase [Kyndt 2002]

Protein in Clitoria ternatea: studied in [Guruprasad 2014]
Substrates and products in Clitoria ternatea: L-tyrosine -> trans-p-hydroxycinnamate + NH3 [Guruprasad 2014]
Metals and ions in Clitoria ternatea: CaCl2 (activity declines to 82%, concentration of metal ion not given in the text) [Guruprasad 2014]; CuSO4 (activity decline to 46%, concentration of metal ion not given in the text) [Guruprasad 2014]; FeCl3 (activity declines to 58%, concentration of metal ion not given in the text) [Guruprasad 2014]; MgSO4 (activity declines to 72%, concentration of metal ion not given in the text) [Guruprasad 2014]; MnSO4 (activity decline to 46%, concentration of metal ion not given in the text) [Guruprasad 2014]; Na2MoO4 (activity declines to 58%, concentration of metal ion not given in the text) [Guruprasad 2014]; NiSO4 (activity rises to 115%, concentration of metal ion not given in the text) [Guruprasad 2014]; ZnSO4 (activity declines to 43%, concentration of metal ion not given in the text) [Guruprasad 2014]
Source tissue in Clitoria ternatea: leaf [Guruprasad 2014]
pH optimum in Clitoria ternatea: 8.9 (assay at) [Guruprasad 2014]
Temperature optimum in Clitoria ternatea: 37 °C (assay at) [Guruprasad 2014]
Names used in Clitoria ternatea: TAL [Guruprasad 2014]; tyrosine ammonia lyase [Guruprasad 2014]

Protein in Zea mays: studied in [Schiavon 2010]
Substrates and products in Zea mays: L-tyrosine -> trans-p-hydroxycinnamate + NH3 (assay at 40°C) [Schiavon 2010]
Activators (+) in Zea mays: higher activity in seedlings treated with humic substances [Schiavon 2010]
Specific activity in Zea mays: 0.00013 µmol/min/mg (seedling without treatment with humic substances) [Schiavon 2010]; 0.00075 µmol/min/mg (seedlings treated with 2 mg C/l of humic substances) [Schiavon 2010]
Function in Zea mays: metabolism (catalyzes first commited step in the biosynthesis of phenolics) [Schiavon 2010]
Source tissue in Zea mays: leaf [Schiavon 2010]
Temperature optimum in Zea mays: 40 °C (assay at) [Schiavon 2010]
Names used in Zea mays: TAL [Schiavon 2010]; tyrosine ammonia-lyase [Schiavon 2010]

Protein in Fragaria x ananassa: studied in [Cao 2010]
Substrates and products in Fragaria x ananassa: L-tyrosine -> trans-p-hydroxycinnamate + NH3 (assay at 40°C, pH 7.8) [Cao 2010]
Activators (+) in Fragaria x ananassa: S-methyl 1,2,3-benzothiadiazole-7-carbothioate (treatment of fruits) [Cao 2010]
Specific activity in Fragaria x ananassa: 80.3 U/mg protein, 1 unit is defined as the amount of enzyme causing an increase in absorbtion [Cao 2010]
pH optimum in Fragaria x ananassa: 7.8 (assay at) [Cao 2010]
Temperature optimum in Fragaria x ananassa: 40 °C (assay at) [Cao 2010]
Names used in Fragaria x ananassa: TAL [Cao 2010]; tyrosine ammonia lyase [Cao 2010]

Protein in Zingiber officinale Rosc. / Zingiber zerumbet: studied in [Ganapathy 2016]
Natural substrates and products in Zingiber officinale Rosc. / Zingiber zerumbet: L-tyrosine -> trans-p-hydroxycinnamate + NH3 (rate-limiting enzyme of phenolic biosynthetic pathway) [Ganapathy 2016]
Substrates and products in Zingiber officinale Rosc. / Zingiber zerumbet: L-tyrosine -> trans-p-hydroxycinnamate + NH3 [Ganapathy 2016]
Specific activity in Zingiber officinale Rosc. / Zingiber zerumbet: in the ginger cultivar Zingiber officinale, the inherent phenylalanine ammonia lyase specific activity is observed to be higher (24.2 mg/l) compared to the wild taxon (4.2 U/mg) [Ganapathy 2016]
Function in Zingiber officinale Rosc. / Zingiber zerumbet: metabolism (rate-limiting enzyme of phenolic biosynthetic pathway) [Ganapathy 2016]
Expression in Zingiber officinale Rosc. / Zingiber zerumbet: down-regulated (a gradual decrease in both phenylalanine ammonia lyase and tyrosine ammonia lyase activities are observed following infection of rhizomes of Zingiber officinale with Pythium myriotylum. This is in contrast to the gradual increase in phenylalanine ammonia lyase and tyrosine ammonia lyase specific activity after 5 days post infection in the wild taxon Zingiber zerumbet) [Ganapathy 2016]; up-regulated (a gradual decrease in both phenylalanine ammonia lyase and tyrosine ammonia lyase activities are observed following infection of rhizomes of Zingiber officinale with Pythium myriotylum. This is in contrast to the gradual increase in phenylalanine ammonia lyase and tyrosine ammonia lyase specific activity after 5 days post infection in the wild taxon Zingiber zerumbet) [Ganapathy 2016]
Names used in Zingiber officinale Rosc. / Zingiber zerumbet: TAL [Ganapathy 2016]

Protein in Camellia sinensis: studied in [Chakraborty 2010]
Function in Camellia sinensis: physiological function tyrosine ammonia-lyase activity is significantly higher in the tissues infected by Glomerella cingulata than in corresponding control and reaches its peak 48 hours after inoculation in the resistant varieties. Defense enzymes phenylalanine ammonia-lyase, tyrosine ammonia-lyase and polyphenol oxidase prevent the infection by Glomerella cingulata in the resistant tea varieties, in a sequential manner. Phenylalanine ammonia-lyase is induced first, followed by tyrosine ammonia-lyase and then polyphenol oxidase, during biotic stress induced by Glomerella cingulata in tea plants [Chakraborty 2010]
Application in Camellia sinensis: agriculture tyrosine ammonia-lyase activity is significantly higher in the tissues infected by Glomerella cingulata than in corresponding control and reaches its peak 48 hours after inoculation in the resistant varieties. Defense enzymes phenylalanine ammonia-lyase, tyrosine ammonia-lyase and polyphenol oxidase prevent the infection by Glomerella cingulata in the resistant tea varieties, in a sequential manner. Phenylalanine ammonia-lyase is induced first, followed by tyrosine ammonia-lyase and then polyphenol oxidase, during biotic stress induced by Glomerella cingulata in tea plants [Chakraborty 2010]
Organism in Camellia sinensis: O. Kuntze [Chakraborty 2010]

Protein in Zingiber zerumbet L. Smith: studied in [Ganapathy 2016]
Natural substrates and products in Zingiber zerumbet L. Smith: L-tyrosine -> trans-p-hydroxycinnamate + NH3 (rate-limiting enzyme of phenolic biosynthetic pathway) [Ganapathy 2016]
Substrates and products in Zingiber zerumbet L. Smith: L-tyrosine -> trans-p-hydroxycinnamate + NH3 [Ganapathy 2016]

Protein in Cereibacter sphaeroides ATCC 17023: hutH (Q3IWB0) [Pinto 2015]
Substrates and products in Cereibacter sphaeroides ATCC 17023: L-tyrosine -> trans-p-hydroxycinnamate + NH3 (two models of the enzyme are used to explore its potential energy surface in great detail: a 172 atoms DFT cluster model and a 5216 atoms QM/MM model) [Pinto 2015]

References:
[Kyndt 2002] Kyndt, J.A.; Meyer, T.E.; Cusanovich, M.A.; Van Beeumen, J.J. Characterization of a bacterial tyrosine ammonia lyase, a biosynthetic enzyme for the photoactive yellow protein (2002), FEBS Lett., 512, 240-244.
[Bartsch 2009] Bartsch, S.; Bornscheuer, U.T. A single residue influences the reaction mechanism of ammonia lyases and mutases (2009), Angew. Chem. Int. Ed. Engl., 48, 3362-3365.
[Cao 2010] Cao, S.; Hu, Z.; Zheng, Y.; Lu, B. Effect of BTH on anthocyanin content and activities of related enzymes in Strawberry after harvest (2010), J. Agric. Food Chem., 58, 5801-5805.
[Schiavon 2010] Schiavon, M.; Pizzeghello, D.; Muscolo, A.; Vaccaro, S.; Francioso, O.; Nardi, S. High Molecular Size Humic Substances Enhance Phenylpropanoid Metabolism in Maize (Zea mays L.) (2010), J. Chem. Ecol., 36, 662-669.
[Nishiyama 2010] Nishiyama, Y.; Yun, C.S.; Matsuda, F.; Sasaki, T.; Saito, K.; Tozawa, Y. Expression of bacterial tyrosine ammonia-lyase creates a novel p-coumaric acid pathway in the biosynthesis of phenylpropanoids in Arabidopsis (2010), Planta, 232, 209-218.
[Chakraborty 2010] Chakraborty, B.; Som, R. Time-course accumulation of phenylalanine ammonia lyase, tyrosine ammonia lyase and polyphenol oxidase triggered by Glomerella cingulata in tea varieties (2010), Res. J. Pharm. Biol. Chem. Sci., 1, 524-535.
[Guruprasad 2014] Guruprasad, R.; Deepashree, H.; Manasa, B.; Soundarya, S. Tyrosine ammonia lyase extracted from Clitoria ternatea Linn. - Its important role in metabolism of humans and reaction with different metal ions (2014), Int. J. Pharm. Bio Sci., 5, B76-B82.
[Zhou 2016] Zhou, S.; Liu, P.; Chen, J.; Du, G.; Li, H.; Zhou, J. Characterization of mutants of a tyrosine ammonia-lyase from Rhodotorula glutinis (2016), Appl. Microbiol. Biotechnol., 100, 10443-10452 .
[Pinto 2015] Pinto, G.P.; Ribeiro, A.J.; Ramos, M.J.; Fernandes, P.A.; Toscano, M.; Russo, N. New insights in the catalytic mechanism of tyrosine ammonia-lyase given by QM/MM and QM cluster models (2015), Arch. Biochem. Biophys., 582, 107-115 .
[Noda 2015] Noda, S.; Kawai, Y.; Tanaka, T.; Kondo, A. 4-Vinylphenol biosynthesis from cellulose as the sole carbon source using phenolic acid decarboxylase- and tyrosine ammonia lyase-expressing Streptomyces lividans (2015), Biores. Technol., 180, 59-65 .
[Fujiwara 2016] Fujiwara, R.; Noda, S.; Kawai, Y.; Tanaka, T.; Kondo, A. 4-Vinylphenol production from glucose using recombinant Streptomyces mobaraense expressing a tyrosine ammonia lyase from Rhodobacter sphaeroides (2016), Biotechnol. Lett., 38, 1543-1549 .
[Ganapathy 2016] Ganapathy, G.; Keerthi, D.; Nair, R.; Pillai, P. Correlation of phenylalanine ammonia lyase (PAL) and tyrosine ammonia lyase (TAL) activities to phenolics and curcuminoid content in ginger and its wild congener, Zingiber zerumbet following Pythium myriotylum infection (2016), Eur. J. Plant Pathol., 145, 777-785 .
[Liang 2017] Liang, J.; Guo, L.; Lin, J.; Ye, Z. Cloning, expression and enzymatic properties of tyrosine ammonia-lyase from Rhodotorula glutinis (2017), J. Chin. Inst. Food Sci. Technol., 17, 213-219 .
[Tantong 2018] Tantong, S.; Nuengchamnong, N.; Kumphune, S.; Incharoensakdi, A.; Lindblad, P.; Sirikantaramas, S. Synechocystis PCC 6803 cells heterologously expressing bacterial tyrosine ammonia lyase can use exogenous tyrosine for p-coumaric acid production (2018), J. Plant Biochem. Biotechnol., 27, 118-122 .